# Zur regulon

Organism: Lactobacillus rhamnosus GG
Source: RegPrecise 3
Regulator type: Transcription factor
Regulation mode: repressor
Size: 5 genes in 4 operons
Method: comparative genomics reconstruction; positions are relative to the first gene's start codon

Regulated operons:
Operon rpsN2
  Site: TTAAGCGTAATGATTACGATTTA at -243 (score 6.8)
  rpsN2 (LGG_02422): Small subunit ribosomal protein S14, zinc-independent
Operon znuA
  Sites: TAAATCGTAATCATTACGCTTAA at -181 (score 6.7); TAAATCGTAATGATTACGTTTTG at -40 (score 6.9)
  znuA (LGG_02423): Zinc ABC transporter, substrate-binding protein
Operon zur
  Site: CTAATCGTAACCAGTACGATTTG at -70 (score 5.4)
  zur (LGG_02012): Zinc homeostasis transcriptional regulator Zur, Fur family
Operon znuC-znuB
  Site: TAAATCGTAATCGTTACCGTTTG at -39 (score 6.4)
  znuC (LGG_00285): Zinc ABC transporter, ATP-binding protein
  znuB (LGG_00286): Zinc ABC transporter, permease protein

Biological process: Zinc homeostasis
Effector: Zinc ion, (Zn2+)
Regulator family: FUR
Regulator locus tag: LGG_02012
Regulog: Zur - Lactobacillaceae
